Mending broken hearts: cardiac development as a basis for adult heart regeneration and repair
Mending broken hearts: cardiac development as a basis for adult heart regeneration and repair. Mei Xin, et al. Nat Rev Mol Cell Biol. ;14(8):529-541. PMC3757945, F3

Activation of the Hippo pathway, which includes the scaffold protein Salvador (SAV) and the kinases mammalian STE20-like protein kinase 1 (MST1), MST2, large tumour suppressor 1 (LATS1) and LATS2, results in the phosphorylation and nuclear exclusion of the transcriptional co-activator Yes-associated protein (YAP) to impede cardiomyocyte proliferation. Deletion of the upstream scaffold protein SAV or the inhibitory Hippo kinases LATS2, MST1 and MST2 promotes cardiomyocyte proliferation, as unphosphorylated YAP can activate the expression of genes in the WNT signalling pathway by interacting with β-catenin. Genetic deletion of YAP in the embryonic heart inhibits cardiomyocyte proliferation, leading to myocardial hypoplasia and embryonic lethality. Overexpression of YAP also promotes cardiomyocyte proliferation through the activation of pro-growth signalling pathways such as those driven by WNT and insulin-like growth factor 1 (IGF1). APC, adenomatosis polyposis coli; AXIN, axis inhibition protein; GPCR, G protein-coupled receptor; DVL, Dishevelled; GSK3β; glycogen synthase kinase 3 β; IGF1R, IGF1 receptor; LEF, lymphoid enhancer-binding factor; MOB, Mps one binder; TCF, T cell factor. Dashed icons represent components of the complex that phosphorylates β-catenin to promote its degradation, and dashed lines indicate that additional factors are involved.

Possible Homo sapiens genes, matched automatically to the figure's text: IGF1R, MST1, LATS1, LATS2, APC, GSK3B, CTNNB1
Possible Mus musculus genes, matched automatically to the figure's text: Igf1, Igf1r, Mst1, Lats1, Lats2, Apc, Gsk3b, Ctnnb1
